Kinetic measurements of one enzymatic reaction
Homo sapiens: long-chain-aldehyde dehydrogenase (EC 1.2.1.48). Source: Human liver fatty aldehyde dehydrogenase: microsomal localization, purification, and biochemical characterization (PMID 9133646).
  forward direction; tissue liver; pH 9.8, 37 °C; concentration(unknown compound) 0.005 mg/ml, concentration(NAD+) 0.0015 M, Km(Tetracosanal) 1.8e-05 M, Vmax/Km(Tetracosanal) 11.67 l g^-1 s^-1, Vmax 0.0002 mol s^-1 g^-1

Reaction: NAD+ + H2O + Tetracosanal <-> NADH + H+ + Tetracosanoic acid (SABIO-RK)